Ortholog: 1,2-diacylglycerol 3-galactosyl/glucosyltransferase
KEGG ortholog K29114
EC: 2.4.1.-

## Pathways
Glycerolipid metabolism (map00561)
Metabolic pathways (map01100)
